A KEGG ortholog group

Functional classification:
- KEGG Orthology (KO) > Brite Hierarchies > Protein families: metabolism > Peptidoglycan biosynthesis and degradation proteins
- Enzymes > 4. Lyases > 4.2  Carbon-oxygen lyases > 4.2.2  Acting on polysaccharides > 4.2.2.29  peptidoglycan lytic transglycosylase
- Peptidoglycan biosynthesis and degradation proteins > Peptidoglycan biosynthesis and degradation > Lytic transglycosylase

This ortholog is peptidoglycan lytic transglycosylase A.
KEGG ortholog K08304
Symbol: mltA
EC: 4.2.2.29

Genes in model organisms:
- Escherichia coli K-12 MG1655: mltA
- Pseudomonas aeruginosa PAO1: PA1222
- Synechocystis sp. PCC 6803: mltA

Cross-references:
- COG: COG2821
- GO: 0008933
- CAZy: GH102

References:
- Lommatzsch J et al. Outer membrane localization of murein hydrolases: MltA, a third lipoprotein lytic transglycosylase in Escherichia coli. J Bacteriol 179:5465-70 (1997) PMID:9287002
